Pathway: glycolysis
Organism: Synechococcus sp. (strain CC9311)

Class: Carbohydrate degradation

Sub-pathway: D-glyceraldehyde 3-phosphate from glycerone phosphate
Step 1 of 1: Triosephosphate isomerase, gene tpiA (sync_1210), UniProt Q0IAV3, EC 5.3.1.1
  D-glyceraldehyde 3-phosphate = dihydroxyacetone phosphate [RHEA:18585]
  Location: Cytoplasm
  Function: Involved in the gluconeogenesis. Catalyzes stereospecifically the conversion of dihydroxyacetone phosphate (DHAP) to D-glyceraldehyde-3-phosphate (G3P).
  Evidence for the pathway: by sequence model

Sub-pathway: pyruvate from D-glyceraldehyde 3-phosphate
Step 2 of 5: Phosphoglycerate kinase, gene pgk (sync_2709), UniProt Q0I6M5, EC 2.7.2.3
  (2R)-3-phosphoglycerate + ATP = (2R)-3-phospho-glyceroyl phosphate + ADP [RHEA:14801]
  Location: Cytoplasm
  Evidence for the pathway: by sequence model
Step 4 of 5: Enolase, gene eno (sync_2732), UniProt Q0I6K2, EC 4.2.1.11
  (2R)-2-phosphoglycerate = phosphoenolpyruvate + H2O [RHEA:10164]
  Cofactors: Mg(2+)
  Location: Cytoplasm. Secreted. Cell surface
  Function: Catalyzes the reversible conversion of 2-phosphoglycerate (2-PG) into phosphoenolpyruvate (PEP). It is essential for the degradation of carbohydrates via glycolysis.
  Evidence for the pathway: by sequence model
